MNXR178337: RXN-9289.c

Reaction: isoscopoletin + a demethylated methyl acceptor = esculetin
Not balanced or not checked.
Compounds:
- isoscopoletin (MNXM58306; chebi:81484), C10H8O4, charge 0, SMILES COC1=C(O)C=C2C=CC(=O)OC2=C1
- a demethylated methyl acceptor (MNXM96057; metacycM:Demethylated-methyl-acceptors), H4*, charge 0, SMILES [H][*]([H])([H])[H]
- esculetin (MNXM8593; chebi:490095), C9H6O4, charge 0, SMILES O=C1C=CC2=CC(O)=C(O)C=C2O1

The same reaction in each source database:
- ModelSEED rxn28476 (RXN-9289.c): Esculetin = Isoscopoletin + Demethylated-methyl-acceptors
